MNXR198441: reaction in the MetaNetX namespace

Reaction: 4-[(E)-2-(3,4-dihydroxyphenyl)ethenyl]-1,7-dihydroxy-2,3,5-trioxabicyclo[2.2.2]oct-7-en-6-one (MNXM1372365) = CO2 (MNXM13) + excited state fungal oxyluciferin (MNXM741981)
Mass and charge balanced.
Compounds:
- 4-[(E)-2-(3,4-dihydroxyphenyl)ethenyl]-1,7-dihydroxy-2,3,5-trioxabicyclo[2.2.2]oct-7-en-6-one (MNXM1372365; chebi:190291), C13H9O8, charge -1, SMILES O=C1OC2(/C=C/C3=CC(O)=C(O)C=C3)C=C([O-])C1(O)OO2
- CO2 (MNXM13; chebi:16526), CO2, charge 0, SMILES O=C=O
- excited state fungal oxyluciferin (MNXM741981; metacycM:CPD-20573), C12H9O6, charge -1, SMILES O=C(/C=C/C1=CC=C(O)C(O)=C1)/C=C(/O)C(=O)[O-]

The same reaction in each source database:
- MetaCyc RXN-19088: 4-[(E)-2-(3,4-dihydroxyphenyl)ethenyl]-1,7-dihydroxy-2,3,5-trioxabicyclo[2.2.2]oct-7-en-6-one => excited state fungal oxyluciferin + CO2
